EC 5.3.99.8: capsanthin/capsorubin synthase (BRENDA)
Reaction: antheraxanthin = capsanthin
Class: Isomerases > Intramolecular oxidoreductases > Other intramolecular oxidoreductases
Synonyms: capsanthin-capsorubin synthase, CCS, CCS ketoxanthophyll synthase, Llccs
KEGG pathways: Biosynthesis of secondary metabolites; Carotenoid biosynthesis
MetaCyc pathways: capsanthin and capsorubin biosynthesis

Protein in Capsicum annuum: studied in [Kuntz 1998, Kumagai 1998, Bouvier 1994, Lefebvre 1998, Popovsky 2000]; CCS (Q42435) [Mialoundama 2010]; cultivar R15 [Tian 2014]; CCS (Q42435) (cultivar Yiduhong) [Tian 2017]
Natural substrates and products in Capsicum annuum: the capsanthin-capsorubin synthase gene is activated specifically during the final stages of Capsicum fruit ripening. The yellow phenotype results from a deletion of the capsanthin-capsorubin synthase gene [Lefebvre 1998]; relation of molecular genetics of the y locus in pepper to capsanthin-capsorubin synthase and to fruit color [Popovsky 2000]; antheraxanthin -> capsanthin [Tian 2014, Tian 2017]; violaxanthin -> capsorubin [Tian 2014, Tian 2017]
Substrates and products in Capsicum annuum: antheraxanthin -> capsanthin [Bouvier 1994]; violaxanthin -> capsorubin [Bouvier 1994]; antheraxanthin -> capsanthin + 5,6-diepikarpoxanthin [Mialoundama 2010]; CCS is mainly dedicated to the synthesis of kappa-cyclic carotenoids (capsanthin and capsorubin) but also has lycopene beta-cyclase activity [Mialoundama 2010]; violaxanthin -> capsorubin + capsanthin-5,6-epoxide + 5,6-diepilatoxanthin [Mialoundama 2010]
Cofactors in Capsicum annuum: FAD (the enzyme contains one noncovalently bound FAD that is essential for enzyme activity only in the presence of NADPH, which functions as the FAD reductant) [Mialoundama 2010]; NADPH (the enzyme contains one noncovalently bound FAD that is essential for enzyme activity only in the presence of NADPH, which functions as the FAD reductant) [Mialoundama 2010]
Specific activity in Capsicum annuum: 0.0073 µmol/min/mg [Bouvier 1994]
Function in Capsicum annuum: physiological function (the enzyme regulates the red color in pepper fruits) [Tian 2014]; physiological function (the enzyme regulates the synthesis of capsanthin and the development of red coloration in pepper fruits) [Tian 2017]
Localisation in Capsicum annuum: chloroplast [Bouvier 1994]; chromoplast [Mialoundama 2010]
Source tissue in Capsicum annuum: fruit (the gene is specifically expressed during chromoplast development in fruits accumulating ketocarotenoids, but not in mutants impaired in this biosynthetic step) [Bouvier 1994]; pericarp (disc) [Bouvier 1994]; fruit [Lefebvre 1998, Popovsky 2000, Tian 2014, Tian 2017]
Variants in Capsicum annuum: E295A (the mutation completely abolishes the formation of beta-carotene and kappa-cyclic carotenoids by CCS) [Mialoundama 2010]; E295K (the mutation completely abolishes the formation of beta-carotene and kappa-cyclic carotenoids by CCS) [Mialoundama 2010]; E295R (the mutation completely abolishes the formation of beta-carotene and kappa-cyclic carotenoids by CCS) [Mialoundama 2010]; H360A (the mutant shows completely abolished activity) [Mialoundama 2010]; H360K (the mutant shows partially recovered activity) [Mialoundama 2010]; H360R (the mutant shows partially recovered activity) [Mialoundama 2010]
Subunits in Capsicum annuum: monomer (1 * 50000, SDS-PAGE) [Bouvier 1994]; monomer (1 * 66000, SDS-PAGE) [Mialoundama 2010]
Molecular weight in Capsicum annuum: 50000 Da (1 * 50000, SDS-PAGE) [Bouvier 1994]; 60000 Da (gel filtration) [Bouvier 1994]; 66000 Da (1 * 66000, SDS-PAGE) [Mialoundama 2010]
Cloning in Capsicum annuum: the promoter of Capsicum annum capsanthin/capsorubin synthase is strongly upregulated during tomato ripening of transgenic tomato plants that produce fruits of the climacteric type (characterized by an increase in respiration and ethylene production). Induction occurs at the mature green stage preceding ripening. Ethylene positively influences the expression of the gene in tomato. Water loss strongly induces the promoter [Kuntz 1998]; cDNA encoding capsanthin-capsorubin synthase is placed under the transcriptional control of a tobamovirus subgenomic promoter. Leaves from transfeceted plants expressing capsanthin-capsorubin synthase develop an orange phenotype and accumulate high levels of capsanthin. This phenomenon is associated with thylakoid membrane distortion and reduction of grana stacking [Kumagai 1998]; expressed in Escherichia coli TOPO10 cells [Mialoundama 2010]
Purification in Capsicum annuum: Q-Sepharose column chromatography, Affigel 501 gel filtration, Mono-P column chromatography, and Sephacryl gel filtration, and Superose 6 gel filtration [Mialoundama 2010]
Names used in Capsicum annuum: capsanthin-capsorubin synthase [Lefebvre 1998, Popovsky 2000, Mialoundama 2010]; CCS ketoxanthophyll synthase [Lefebvre 1998]; CCS [Popovsky 2000, Mialoundama 2010, Tian 2014, Tian 2017]

Protein in Lilium lancifolium: ccs (J9PDV1) (gene Llccs) [Jeknic 2012]
Natural substrates and products in Lilium lancifolium: antheraxanthin -> capsanthin [Jeknic 2012]; violaxanthin -> capsorubin [Jeknic 2012]
Function in Lilium lancifolium: physiological function (capsanthin-capsorubin synthase catalyzes the conversion of antheraxanthin and violaxanthin into capsanthin and capsorubin, respectively.The orange color of tiger lily flowers is due, primarily, to the accumulation of the two kappa-xanthophylls, capsanthin and capsorubin) [Jeknic 2012]
Localisation in Lilium lancifolium: plastid (the enzyme contains a predicted N-terminal plastid-targeting sequence) [Jeknic 2012]
Source tissue in Lilium lancifolium: flower [Jeknic 2012]; the expression of Llccs is spatially and temporally regulated, with expression in flower buds and flowers but not in vegetative tissues, expression analysis, overview [Jeknic 2012]; petal [Jeknic 2012]
Cloning in Lilium lancifolium: gene Llccs, DNA and amino acid sequence determination and analysis, RT-PCR expression analysis, phylogenetic analysis and tree, functional transgenic expression in in callus tissue of Iris germanica using Agrobacterium tumefaciens-mediated transformation with the binary vector pWBVec10a/P35S::Llccs::TNos, cloning of the Llccs promoter [Jeknic 2012]
Names used in Lilium lancifolium: capsanthin-capsorubin synthase [Jeknic 2012]; CCS [Jeknic 2012]; Llccs [Jeknic 2012]

Protein in Capsicum sp.: red peppers accumulate increasing levels of total carotenoids during ripening, whereas non-red peppers accumulate lower levels of total carotenoids of varying composition. The expression levels of the phytoene synthase, phytoene desaturase, and capsanthin-capsorubin synthase genes are high in peppers with high levels of total carotenoid. The gene of capsanthin-capsorubin synthase is present in two Capsicum varieties whose ripe colour is yellow [Ha 2007]
Application in Capsicum sp.: agriculture (red peppers accumulate increasing levels of total carotenoids during ripening, whereas non-red peppers accumulate lower levels of total carotenoids of varying composition. The expression levels of the phytoene synthase, phytoene desaturase, and capsanthin-capsorubin synthase genes are high in peppers with high levels of total carotenoid. The gene of capsanthin-capsorubin synthase is present in two Capsicum varieties whose ripe colour is yellow) [Ha 2007]

References:
[Kuntz 1998] Kuntz, M.; Chen, H.C.; Simkin, A.J.; Romer, S.; Shipton, C.A.; Drake, R.; Schuch, W.; Bramley, P.M. Upregulation of two ripening-related genes from a non-climacteric plant (pepper) in a transgenic climacteric plant (tomato) (1998), Plant J., 13, 351-361.
[Kumagai 1998] Kumagai, M.H.; Keller, Y.; Bouvier, F.; Clary, D.; Camara, B. Functional integration of non-native carotenoids into chloroplasts by viral-derived expression of capsanthin-capsorubin synthase in Nicotiana benthamiana (1998), Plant J., 14, 305-315.
[Bouvier 1994] Bouvier, F.; Hugueney, P.; d'Harlingue, A.; Kuntz, M.; Camara, B. Xanthophyll biosynthesis in chromoplasts: isolation and molecular cloning of an enzyme catalyzing the conversion of 5,6-epoxycarotenoid into ketocarotenoid (1994), Plant J., 6, 45-54.
[Lefebvre 1998] Lefebvre, V.; Kuntz, M.; Camara, B.; Palloix, A. The capsanthin-capsorubin synthase gene: a candidate gene for the y locus controlling the red fruit colour in pepper (1998), Plant Mol. Biol., 36, 785-789.
[Popovsky 2000] Popovsky, S.; Paran, I. Molecular genetics of the y locus in pepper: its relation to capsanthin-capsorubin synthase and to fruit color (2000), Theor. Appl. Genet., 101, 86-89.
[Ha 2007] Ha, S.H.; Kim, J.B.; Park, J.S.; Lee, S.W.; Cho, K.J. A comparison of the carotenoid accumulation in Capsicum varieties that show different ripening colours: deletion of the capsanthin-capsorubin synthase gene is not a prerequisite for the formation of a yellow pepper (2007), J. Exp. Bot., 58, 3135-3144.
[Mialoundama 2010] Mialoundama, A.S.; Heintz, D.; Jadid, N.; Nkeng, P.; Rahier, A.; Deli, J.; Camara, B.; Bouvier, F. Characterization of plant carotenoid cyclases as members of the flavoprotein family functioning with no net redox change (2010), Plant Physiol., 153, 970-979.
[Jeknic 2012] Jeknic, Z.; Morre, J.T.; Jeknic, S.; Jevremovic, S.; Subotic, A.; Chen, T.H. Cloning and functional characterization of a gene for capsanthin-capsorubin synthase from tiger lily (Lilium lancifolium Thunb. Splendens) (2012), Plant Cell Physiol., 53, 1899-1912.
[Tian 2014] Tian, S.L.; Li, L.; Chai, W.G.; Shah, S.N.; Gong, Z.H. Effects of silencing key genes in the capsanthin biosynthetic pathway on fruit color of detached pepper fruits (2014), BMC Plant Biol., 14, 314 .
[Tian 2017] Tian, S.L.; Li, Z.; Li, L.; Shah, S.N.M.; Gong, Z.H. Analysis of tandem repeat units of the promoter of capsanthin/capsorubin synthase (Ccs) gene in pepper fruit (2017), Physiol. Mol. Biol. Plants, 23, 685-691 .